Caption: The conserved role of IGF-I in lifespan regulation and stress resistance. The insulin/IGF-I signaling pathway plays a major role in regulating lifespan and cellular stress resistance. Deficiencies in these pathways have been shown to convey protection to the cell/organism against multiple toxins.
Paper: Starvation, detoxification, and multidrug resistance in cancer therapy. Changhan Lee, et al. Drug Resist Updat. ;15(1-2):114-122. PMC3573885, Fig. 1
Pathway figure: Conserved role of IGF-I in lifespan regulation and stress resistance
